Reaction catalysed:
- beta-D-Gal-(1->3)-alpha-D-GalNAc-(1->3)-alpha-D-GalNAc-di-trans,octa-cis-undecaprenyl diphosphate + GDP-beta-L-fucose = alpha-L-Fuc-(1->2)-beta-D-Gal-(1->3)-alpha-D-GalNAc-(1->3)-alpha-D-GalNAc-di-trans,octa-cis-undecaprenyl diphosphate + GDP + H(+)
Rhea reactions: beta-D-Gal-(1->3)-alpha-D-GalNAc-(1->3)-alpha-D-GalNAc-di-trans,octa-cis-undecaprenyl diphosphate + GDP-beta-L-fucose = alpha-L-Fuc-(1->2)-beta-D-Gal-(1->3)-alpha-D-GalNAc-(1->3)-alpha-D-GalNAc-di-trans,octa-cis-undecaprenyl diphosphate + GDP + H(+) (RHEA:36771)
Pathways recorded on its proteins:
- Bacterial outer membrane biogenesis; LPS O-antigen biosynthesis (1)

Swiss-Prot proteins (1 in 1 organisms):
- Escherichia coli: wbnK (Q58YV9)

This is EC 2.4.1.308, GDP-Fuc:beta-D-Gal-1,3-alpha-D-GalNAc-1,3-alpha-GalNAc-diphosphoundecaprenol alpha-1,2-fucosyltransferase.
Class: Transferases (EC 2.-.-.-) > Glycosyltransferases (EC 2.4.-.-) > Hexosyltransferases (EC 2.4.1.-)
Comments:
- The enzyme is involved in the biosynthesis of the O-polysaccharide repeating unit of the bacterium Escherichia coli serotype O86.
